EC 3.4.24.3: microbial collagenase (BRENDA) (part 1 of 7)
Reaction: Digestion of native collagen in the triple helical region at -/-Gly bonds. With synthetic peptides, a preference is shown for Gly at P3 and P1', Pro and Ala at P2 and P2', and hydroxyproline, Ala or Arg at P3'
Class: Hydrolases > Acting on peptide bonds (peptidases) > Metalloendopeptidases
Synonyms: More, collagenase, aspergillopeptidase C, azocollase, clostridiopeptidase A, clostridiopeptidase I, clostridiopeptidase II, collagen peptidase, collagenase A, collagenase MMP-1, EC 3.4.4.19, EC 3.4.99.5, kollaza, matrix metalloproteinase-1, metallocollagenase, metalloproteinase-1, MMP-1, nucleolysin, peptidase, clostridio-, A, proteinase, Clostridium histolyticum, A, soycollagestin, collagen protease, matirx metalloproteinase-18, collagenase I, Clostridium histolyticum collagenase, Achromobacter iophagus collagenase, 120 kDa collagenase, ColG, ChC, bacterial collagenase, thermophilic collagenolytic protease, collagenase G, clostridial collagenase A, CCA, collagenase H, ColH, collagenase T, ColT, microbial collagenase, M9-peptidase, class II collagenase, bacterial collagenase V, ColA, class III collagenase, VMC peptidase, BC_2466, class I collagenase, clostridial collagenase, type I collagenase, Dupuytren collagenase, Dupuytren clostridium histolyticum, collagenase clostridium histolyticum, type II collagenase, metalloproteinase ColB, Clostridium histolyticum class II collagenase

Protein:
- Clostridium capitorale, Clostridium perfringens, Clostridium welchii, Hathewaya histolytica, Mycobacterium tuberculosis, Pseudomonas aeruginosa, Pseudoalteromonas mariniglutinosa, Prevotella melaninogenica, Streptomyces sp., Vibrio alginolyticus, Vibrio parahaemolyticus, Bacillus cereus, Empedobacter collagenolyticum, Clostridium sp., Clostridium tetani, Bacillus thuringiensis, Bacillus thuringiensis YBT-1518 [Appel 1974, Bicsak 1985, Soru 1972, Soru 1970, Bond 1984a, Emoed 1981, Hanada 1973, Gibbons 1961, Chakraborty 1986, Endo 1987, Hare 1983, Yu 1999, Matsushita 1998, Makinen 1987, Jung 1996, Dive 1992, Emöd 1977, Ilies 2003, Scozzafava 2000, Hu 2002, Supuran 2000b, Rennert 2002, Diener 1973, Jamloki 2006, Dokumcu 2008]
- further papers [Foti 2007, Toledano 2007, Metzmacher 2007, Eckhard 2009, Spiriti 2010, Shi 2010, Camp 2011, Krishnamoorthy 2011, Breite 2011, Rathore 2013, Smeraglia 2016, Peng 2016, Yi 2016, Velmurugan 2015]
- 2 multiple forms: I and II differ in substrate specificity; Hathewaya histolytica [Mandl 1964, Van Wart 1985]
- 2 multiple forms: I and II differ in substrate specificity; 2-6 different collagenase fractions can be differentiated on the basis of substrate preference; Hathewaya histolytica [Vos-Scheperkeuter 1994]
- 2-6 different collagenase fractions can be differentiated on the basis of substrate preference; Hathewaya histolytica [Peterkofsky 1982]
- 3 forms: A-alpha, B-alpha and B-beta differ in substrate specificity; Hathewaya histolytica [Kono 1968]
- 3 forms: C1, C2, C3 differ in molecular weight; Hathewaya histolytica [Sugasawara 1984]
- 4 forms: I, II, IIIa, IIIb; Hathewaya histolytica [Lwebuga-Mukasa 1976]
- 6 forms: alpha, beta, gamma, delta, epsilon, zeta differ in substrate specificity; Hathewaya histolytica [Bond 1984b, French 1992]
- B-30; Vibrio sp., Vibrio sp. B-30 [Peterkofsky 1982, Merkel 1978]
- Bacteroides gingivalis; Porphyromonas gingivalis [Lawson 1992]
- CYK279H; Vibrio vulnificus, Vibrio vulnificus CYK279H [Kang 2005]
- L43-1 strain; Cytophaga sp., Cytophaga sp. L43-1 [Sasagawa 1993]
- chemovar iophagus, two forms: A1 and A2 without difference in substrate specificity; Vibrio alginolyticus [Tong 1986]
- class I collagenase; Hathewaya histolytica [Wilson 2003]
- collagenase type VII; Hathewaya histolytica [Supuran 2000a]
- type I collagenase ColG; Hathewaya histolytica [Matsushita 2001]
- BC_2466 (Q81DA6); Bacillus cereus ATCC 14579, Bacillus cereus DSM 31, Bacillus cereus JCM 2152, Bacillus cereus NBRC 15305, Bacillus cereus NCIMB 9373, Bacillus cereus NRRL B-3711 [Duarte 2016]
- clp (Q0KK26); Geobacillus sp., Geobacillus sp. MO-1 [Itoi 2006]
- colA (P43153); Clostridium perfringens, Clostridium perfringens 13, Clostridium perfringens type A [Duarte 2016]
- colG (Q9X721); Hathewaya histolytica [Eckhard 2011, Watanabe-Nakayama 2016]
- colG (Q9X721) (gene colG); Hathewaya histolytica [Eckhard 2008]
- colH (Q46085); Hathewaya histolytica [Ohbayashi 2012, Uchida 2017, Sekiguchi 2016, Uchida 2015]
- colH (Q46085), colG (Q9X721); Hathewaya histolytica [Duarte 2016, Rafael 2016]
- colH (Q46085), colG (Q9X721) (colH (Q46085): isoform ColH; colG (Q9X721): isoform ColG); Hathewaya histolytica [Bauer 2015, Bauer 2013, Eckhard 2013]
- colT (Q899Y1) (isoform ColT); Clostridium tetani, Clostridium tetani E88 [Eckhard 2013]
- P43154; Vibrio alginolyticus [Duarte 2016]
- prt (Q56696) (serotype O3:K6); Vibrio parahaemolyticus RIMD 2210633 [Duarte 2016]
- Q4V1V2; Bacillus cereus E33L, Bacillus cereus ZK [Duarte 2016]
- Q4V1V2, BC_2466 (Q81DA6); Bacillus cereus [Duarte 2016]
- Q9AMB9; Vibrio parahaemolyticus, Vibrio parahaemolyticus 04 [Duarte 2016]
- vcc (Q9KRJ0); Vibrio cholerae serotype O1, Vibrio cholerae serotype O1 ATCC 39315, Vibrio cholerae serotype O1 El Tor Inaba N16961 [Duarte 2016]
- vmc (O67990); Vibrio mimicus [Duarte 2016]

Natural substrates and products:
- ColG moves about 14.5 nm toward the collagen N-terminus in 3.8 s in a manner dependent on a catalytic zinc ion. While ColG is engaged, the collagen molecules are not only degraded but also occasionally rearranged to thicken neighboring collagen fibrils, relationship between collagen structure and collagenase movement, detailed overview. Collagen molecules form self-assembled thin sheets characterized by D-bands, also known as collagen microribbons, on a mica surface in the presence of 0.2 M potassium. ColG clears the collagen microribbon from the lateral edge, rather than from the middle. Strongly polarized movement of ColG on collagen fibrils; Hathewaya histolytica [Watanabe-Nakayama 2016]
- collagenase is capable of eliciting a variety of tissue responses in mice depending upon its route of administration. Intranasal instillation results in confluent pulmonary hemorrhage, intraperitoneal injections result in severe abdominal hemorrhage with foci in the intestinal serosa. Intravenous injections elicit abdominal hemorrhage and petichial hemorrhage with focal necrosis of the lungs, subcutaneous injections result in necrotic, ulcerating lesions; Pseudomonas aeruginosa [Diener 1973]
- human dentin surfaces bonded to adhesive material in teeth repair are sensitive to aging, microtensile bond strength values are affected by different adhesives, specimen sizes and storing periods, but not by the presence or absence of bacterial collagenase, overview; Hathewaya histolytica [Toledano 2007]
- Collagen + H2O -> ?; Vibrio parahaemolyticus, Hathewaya histolytica, Bacillus cereus, Cytophaga sp., Cytophaga sp. L43-1, Empedobacter collagenolyticum, Vibrio alginolyticus, Porphyromonas gingivalis, Vibrio mimicus, Vibrio cholerae serotype O1, Vibrio parahaemolyticus RIMD 2210633, Clostridium perfringens, Bacillus cereus ATCC 14579, Bacillus cereus NRRL B-3711, Bacillus cereus NCIMB 9373, Bacillus cereus DSM 31, Clostridium perfringens type A, Bacillus cereus NBRC 15305, Clostridium perfringens 13, Bacillus cereus ZK, Vibrio cholerae serotype O1 El Tor Inaba N16961, Bacillus cereus JCM 2152, Vibrio parahaemolyticus 04, Bacillus cereus E33L, Vibrio cholerae serotype O1 ATCC 39315 [Yu 1999, Matsushita 1998, Makinen 1987, Jung 1996, Vos-Scheperkeuter 1994, Sasagawa 1993, Dive 1992, Tong 1986, Van Wart 1985, Lawson 1992, French 1992, Duarte 2016]
- Collagen + H2O -> ? (clostridial collagenase A is effective in degrading collagen in eschar tissue and promoting healing in partial-thickness burns, CCA aggravates the systemic inflammatory response in rats with partial-thickness burns, inflammatory reactions such as fever, leukocytosis or leukocytopenia and increased CRP levels in sera are often observed in a significant proportion of burn victims treated with CCA ointment, although synchronous wound swab cultures show no signs of infection, overview); Clostridium sp. [Dokumcu 2008]
- Collagen + H2O -> ? (degradation of helical regions of native collagen to small fragments, preferential cleavage: -Gly in the sequence Pro-Xaa-Gly-Pro); Pseudomonas aeruginosa, Mycobacterium tuberculosis, Clostridium perfringens, Clostridium capitorale, Clostridium welchii, Hathewaya histolytica, Vibrio sp., Vibrio sp. B-30, Pseudoalteromonas mariniglutinosa, Prevotella melaninogenica, Streptomyces sp., Vibrio alginolyticus [Appel 1974, Peterkofsky 1982, Kono 1968, Bicsak 1985, Mandl 1964, Sugasawara 1984, Soru 1972, Bond 1984a, Bond 1984b, Lwebuga-Mukasa 1976, Hanada 1973, Gibbons 1961, Merkel 1978, Chakraborty 1986, Endo 1987, Hare 1983, Emöd 1977]
- Collagen + H2O -> ? (proteolytic degradation, the enzyme helps the skin to heal after burns and dermal ulcers, but can cause allergic reactions, overview); Hathewaya histolytica [Foti 2007]
- Collagen + H2O -> ? (type II collagenase ColH acts inside of the collagen triple helix molecule); Hathewaya histolytica [Rafael 2016]
- Collagen + H2O; comment, then products: degradation of helical regions of native collagen to small fragments, preferential cleavage: -Gly in the sequence Pro-Xaa-Gly-Pro (not stated); Hathewaya histolytica [Soru 1970, Emoed 1981]
- Collagen type I + H2O -> ?; Hathewaya histolytica [Duarte 2016, Watanabe-Nakayama 2016]
- Collagen type I + H2O -> ? (type I collagenase ColG acts on the N-terminal level of the triple helix of collagen); Hathewaya histolytica [Rafael 2016]
- collagen type II + H2O -> ?; Hathewaya histolytica [Rafael 2016]
- Collagen type III + H2O -> ?; Hathewaya histolytica [Smeraglia 2016, Duarte 2016, Rafael 2016]
- Gelatin + H2O -> ?; Clostridium perfringens, Clostridium perfringens type A, Clostridium perfringens 13 [Duarte 2016]
- Type I collagen + H2O -> ? (degradation); Geobacillus sp., Geobacillus sp. MO-1, Hathewaya histolytica [Itoi 2006, Metzmacher 2007]

Substrates and products:
- ColG can process collagen microfibrils; Hathewaya histolytica [Duarte 2016]
- ColH is active on the triple helix itself; Hathewaya histolytica [Rafael 2016]
- bacterial collagenases of similar specificity isolated from Bacteroides melaninogenius; Prevotella melaninogenica [Gibbons 1961]
- minimum sequence requirement: R-Pro-X-Gly-Pro, Pro can be substituted by Hyp and the first imino group must be blocked, cleavage between X and Gly; Vibrio sp., Hathewaya histolytica, Vibrio sp. B-30 [Peterkofsky 1982]
- molecular dynamic results reveal that the D-Ala substitution induces the lowest destabilization effect on triple helical structure compared to other D-amino acids; Hathewaya histolytica [Velmurugan 2015]
- no substrate: collagen type VI; Hathewaya histolytica [Shi 2010]
- other forms with broader specificity isolated from the same source: collagenase B, collagenase II, pseudocollagenase; Vibrio sp., Hathewaya histolytica, Vibrio sp. B-30 [Peterkofsky 1982]
- the N-terminal His-tag alters the N-(3-[2-furyl]-acryloyl)-Leu-Gly-Pro-Ala (FALGPA) peptide digestion activity of ColG; Hathewaya histolytica [Watanabe-Nakayama 2016]
- the N-terminal region of the collagen-binding region is not an essential structural component for collagen binding or recognition but rather a cation-controlled multiconformational domain-linker; Hathewaya histolytica [Wilson 2003]
- two-step mechanism in which the N-terminal activator domain cooperates with the peptidase domain in recognition and processing of both collagen triple helices and microfibrils. The activator and peptidase domains remain mostly closed during collagen cleavage but relax to the open ground state once the collagen is degraded, as collagen is the source of the attractive interaction for collagenase closing; Hathewaya histolytica [Eckhard 2011]
- (7-hydroxycoumarin-4-propanoyl)-Ala-Ala-(S-methylcysteine)-Pro-Ala-beta-Ala + H2O -> (7-hydroxycoumarin-4-propanoyl)-Ala + Ala-(S-methylcysteine)-Pro-Ala-beta-Ala (ratio of turnover number to Km-value is 0.00018); Hathewaya histolytica [Hu 2002]
- (7-hydroxycoumarin-4-propanoyl)-Ala-Ala-Ala-Gly-Pro-beta-Ala + H2O -> (7-hydroxycoumarin-4-propanoyl)-Ala + Ala-Ala-Gly-Pro-beta-Ala (ratio of turnover number to Km-value is 0.00204); Hathewaya histolytica [Hu 2002]
- (7-hydroxycoumarin-4-propanoyl)-Ala-Ala-Ala-Pro-Ala-beta-Ala + H2O -> (7-hydroxycoumarin-4-propanoyl)-Ala-Ala + Ala-Pro-Ala-beta-Ala (ratio of turnover number to Km-value is 0.00095); Hathewaya histolytica [Hu 2002]
- (7-hydroxycoumarin-4-propanoyl)-Ala-Ala-Ala-Tyr-Lys-beta-Ala + H2O -> (7-hydroxycoumarin-4-propanoyl)-Ala + Ala-Ala-Tyr-Lys-beta-Ala (ratio of turnover number to Km-value is 0.00309); Hathewaya histolytica [Hu 2002]
- (7-hydroxycoumarin-4-propanoyl)-Ala-Ala-Arg-Pro-Ala-beta-Ala + H2O -> (7-hydroxycoumarin-4-propanoyl)-Ala + Ala-Arg-Pro-Ala-beta-Ala (ratio of turnover number to Km-value is 0.00026); Hathewaya histolytica [Hu 2002]
- (7-hydroxycoumarin-4-propanoyl)-Ala-Ala-Asn-Pro-Ala-beta-Ala + H2O -> (7-hydroxycoumarin-4-propanoyl)-Ala + Ala-Asn-Pro-Ala-beta-Ala (ratio of turnover number to Km-value is 0.00022); Hathewaya histolytica [Hu 2002]
- (7-hydroxycoumarin-4-propanoyl)-Ala-Ala-Asp-Pro-Ala-beta-Ala + H2O -> (7-hydroxycoumarin-4-propanoyl)-Ala + Ala-Asp-Pro-Ala-beta-Ala (ratio of turnover number to Km-value is 0.00022); Hathewaya histolytica [Hu 2002]
- (7-hydroxycoumarin-4-propanoyl)-Ala-Ala-Gln-Pro-Ala-beta-Ala + H2O -> (7-hydroxycoumarin-4-propanoyl)-Ala + Ala-Gln-Pro-Ala-beta-Ala (ratio of turnover number to Km-value is 0.0003); Hathewaya histolytica [Hu 2002]
- (7-hydroxycoumarin-4-propanoyl)-Ala-Ala-Glu-Pro-Ala-beta-Ala + H2O -> (7-hydroxycoumarin-4-propanoyl)-Ala + Ala-Glu-Pro-Ala-beta-Ala (ratio of turnover number to Km-value is 0.00022); Hathewaya histolytica [Hu 2002]
- (7-hydroxycoumarin-4-propanoyl)-Ala-Ala-Gly-(S-methylcysteine)-Ala-beta-Ala + H2O -> (7-hydroxycoumarin-4-propanoyl)-Ala-Ala + Gly-(S-methylcysteine)-Ala-beta-Ala (ratio of turnover number to Km-value is 0.00072); Hathewaya histolytica [Hu 2002]
- (7-hydroxycoumarin-4-propanoyl)-Ala-Ala-Gly-Ala-Ala-Ala-beta-Ala + H2O -> (7-hydroxycoumarin-4-propanoyl)-Ala-Ala + Gly-Ala-Ala-Ala-beta-Ala (ratio of turnover number to Km-value is 0.00082); Hathewaya histolytica [Hu 2002]
- (7-hydroxycoumarin-4-propanoyl)-Ala-Ala-Gly-Ala-Ala-Arg-beta-Ala + H2O -> (7-hydroxycoumarin-4-propanoyl)-Ala-Ala + Gly-Ala-Ala-Arg-beta-Ala (ratio of turnover number to Km-value is 0.00595); Hathewaya histolytica [Hu 2002]
- (7-hydroxycoumarin-4-propanoyl)-Ala-Ala-Gly-Ala-Ala-beta-Ala + H2O -> (7-hydroxycoumarin-4-propanoyl)-Ala-Ala + Gly-Ala-Ala-beta-Ala (ratio of turnover number to Km-value is 0.00037); Hathewaya histolytica [Hu 2002]
- (7-hydroxycoumarin-4-propanoyl)-Ala-Ala-Gly-Ala-Ala-Gly-beta-Ala + H2O -> (7-hydroxycoumarin-4-propanoyl)-Ala-Ala + Gly-Ala-Ala-Gly-beta-Ala (ratio of turnover number to Km-value is 0.00124); Hathewaya histolytica [Hu 2002]
- (7-hydroxycoumarin-4-propanoyl)-Ala-Ala-Gly-Ala-Ala-Ile-beta-Ala + H2O -> (7-hydroxycoumarin-4-propanoyl)-Ala-Ala + Gly-Ala-Ala-Ile-beta-Ala (ratio of turnover number to Km-value is 0.00086); Hathewaya histolytica [Hu 2002]
- (7-hydroxycoumarin-4-propanoyl)-Ala-Ala-Gly-Ala-Ala-Leu-beta-Ala + H2O -> (7-hydroxycoumarin-4-propanoyl)-Ala-Ala + Gly-Ala-Ala-Leu-beta-Ala (ratio of turnover number to Km-value is 0.00134); Hathewaya histolytica [Hu 2002]
- (7-hydroxycoumarin-4-propanoyl)-Ala-Ala-Gly-Ala-Ala-Lys-beta-Ala + H2O -> (7-hydroxycoumarin-4-propanoyl)-Ala-Ala + Gly-Ala-Ala-Lys-beta-Ala (ratio of turnover number to Km-value is 0.006); Hathewaya histolytica [Hu 2002]
- (7-hydroxycoumarin-4-propanoyl)-Ala-Ala-Gly-Ala-Ala-Met-beta-Ala + H2O -> (7-hydroxycoumarin-4-propanoyl)-Ala-Ala + Gly-Ala-Ala-Met-beta-Ala (ratio of turnover number to Km-value is 0.00131); Hathewaya histolytica [Hu 2002]
- (7-hydroxycoumarin-4-propanoyl)-Ala-Ala-Gly-Ala-Ala-Phe-beta-Ala + H2O -> (7-hydroxycoumarin-4-propanoyl)-Ala-Ala + Gly-Ala-Ala-Phe-beta-Ala (ratio of turnover number to Km-value is 0.00051); Hathewaya histolytica [Hu 2002]
- (7-hydroxycoumarin-4-propanoyl)-Ala-Ala-Gly-Ala-Ala-Pro-beta-Ala + H2O -> (7-hydroxycoumarin-4-propanoyl)-Ala-Ala + Gly-Ala-Ala-Pro-beta-Ala (ratio of turnover number to Km-value is 0.00565); Hathewaya histolytica [Hu 2002]
- (7-hydroxycoumarin-4-propanoyl)-Ala-Ala-Gly-Ala-Ala-Trp-beta-Ala + H2O -> (7-hydroxycoumarin-4-propanoyl)-Ala-Ala + Gly-Ala-Ala-Trp-beta-Ala (ratio of turnover number to Km-value is 0.00073); Hathewaya histolytica [Hu 2002]
- (7-hydroxycoumarin-4-propanoyl)-Ala-Ala-Gly-Ala-Ala-Tyr-beta-Ala + H2O -> (7-hydroxycoumarin-4-propanoyl)-Ala-Ala + Gly-Ala-Ala-Tyr-beta-Ala (ratio of turnover number to Km-value is 0.00113); Hathewaya histolytica [Hu 2002]
- (7-hydroxycoumarin-4-propanoyl)-Ala-Ala-Gly-Ala-Ala-Val-beta-Ala + H2O -> (7-hydroxycoumarin-4-propanoyl)-Ala-Ala + Gly-Ala-Ala-Val-beta-Ala (ratio of turnover number to Km-value is 0.00056); Hathewaya histolytica [Hu 2002]
- (7-hydroxycoumarin-4-propanoyl)-Ala-Ala-Gly-Ala-Asn-beta-Ala + H2O -> (7-hydroxycoumarin-4-propanoyl)-Ala + Ala-Gly-Ala-Asn-beta-Ala (ratio of turnover number to Km-value is 0.00376); Hathewaya histolytica [Hu 2002]
- (7-hydroxycoumarin-4-propanoyl)-Ala-Ala-Gly-Ala-Asp-beta-Ala + H2O -> (7-hydroxycoumarin-4-propanoyl)-Ala + Ala-Gly-Ala-Asp-beta-Ala (ratio of turnover number to Km-value is 0.00043); Hathewaya histolytica [Hu 2002]
- (7-hydroxycoumarin-4-propanoyl)-Ala-Ala-Gly-Ala-Gln-beta-Ala + H2O -> (7-hydroxycoumarin-4-propanoyl)-Ala + Ala-Gly-Ala-Gln-beta-Ala (ratio of turnover number to Km-value is 0.00435); Hathewaya histolytica [Hu 2002]
- (7-hydroxycoumarin-4-propanoyl)-Ala-Ala-Gly-Ala-Glu-beta-Ala + H2O -> (7-hydroxycoumarin-4-propanoyl)-Ala + Ala-Gly-Ala-Glu-beta-Ala (ratio of turnover number to Km-value is 0.00042); Hathewaya histolytica [Hu 2002]
- (7-hydroxycoumarin-4-propanoyl)-Ala-Ala-Gly-Ala-Ser-beta-Ala + H2O -> (7-hydroxycoumarin-4-propanoyl)-Ala-Ala + Gly-Ala-Ser-beta-Ala (ratio of turnover number to Km-value is 0.00405); Hathewaya histolytica [Hu 2002]
- (7-hydroxycoumarin-4-propanoyl)-Ala-Ala-Gly-Ala-Thr-beta-Ala + H2O -> (7-hydroxycoumarin-4-propanoyl)-Ala-Ala + Gly-Ala-Thr-beta-Ala (ratio of turnover number to Km-value is 0.00466); Hathewaya histolytica [Hu 2002]
- (7-hydroxycoumarin-4-propanoyl)-Ala-Ala-Gly-Arg-Ala-beta-Ala + H2O -> (7-hydroxycoumarin-4-propanoyl)-Ala-Ala + Gly-Arg-Ala-beta-Ala (ratio of turnover number to Km-value is 0.00011); Hathewaya histolytica [Hu 2002]
- (7-hydroxycoumarin-4-propanoyl)-Ala-Ala-Gly-Asn-Ala-beta-Ala + H2O -> (7-hydroxycoumarin-4-propanoyl)-Ala-Ala + Gly-Asn-Ala-beta-Ala (ratio of turnover number to Km-value is 0.00096); Hathewaya histolytica [Hu 2002]
- (7-hydroxycoumarin-4-propanoyl)-Ala-Ala-Gly-Asp-Ala-beta-Ala + H2O -> (7-hydroxycoumarin-4-propanoyl)-Ala-Ala + Gly-Asp-Ala-beta-Ala (ratio of turnover number to Km-value is 0.0004); Hathewaya histolytica [Hu 2002]
- (7-hydroxycoumarin-4-propanoyl)-Ala-Ala-Gly-Gln-Ala-beta-Ala + H2O -> (7-hydroxycoumarin-4-propanoyl)-Ala-Ala + Gly-Gln-Ala-beta-Ala (ratio of turnover number to Km-value is 0.00049); Hathewaya histolytica [Hu 2002]
- (7-hydroxycoumarin-4-propanoyl)-Ala-Ala-Gly-Glu-Ala-beta-Ala + H2O -> (7-hydroxycoumarin-4-propanoyl)-Ala-Ala + Gly-Glu-Ala-beta-Ala (ratio of turnover number to Km-value is 0.00035); Hathewaya histolytica [Hu 2002]
- (7-hydroxycoumarin-4-propanoyl)-Ala-Ala-Gly-Gly-Ala-beta-Ala + H2O -> (7-hydroxycoumarin-4-propanoyl)-Ala-Ala + Gly-Gly-Ala-beta-Ala (ratio of turnover number to Km-value is 0.00042); Hathewaya histolytica [Hu 2002]
- (7-hydroxycoumarin-4-propanoyl)-Ala-Ala-Gly-His-Ala-beta-Ala + H2O -> (7-hydroxycoumarin-4-propanoyl)-Ala-Ala + Gly-His-Ala-beta-Ala (ratio of turnover number to Km-value is 0.00084); Hathewaya histolytica [Hu 2002]
- (7-hydroxycoumarin-4-propanoyl)-Ala-Ala-Gly-Ile-Ala-beta-Ala + H2O -> (7-hydroxycoumarin-4-propanoyl)-Ala-Ala + Gly-Ile-Ala-beta-Ala (ratio of turnover number to Km-value is 0.00065); Hathewaya histolytica [Hu 2002]
- (7-hydroxycoumarin-4-propanoyl)-Ala-Ala-Gly-Leu-Ala-beta-Ala + H2O -> (7-hydroxycoumarin-4-propanoyl)-Ala-Ala + Gly-Leu-Ala-beta-Ala (ratio of turnover number to Km-value is 0.00029); Hathewaya histolytica [Hu 2002]
- (7-hydroxycoumarin-4-propanoyl)-Ala-Ala-Gly-Lys-Ala-beta-Ala + H2O -> (7-hydroxycoumarin-4-propanoyl)-Ala-Ala + Gly-Lys-Ala-beta-Ala (ratio of turnover number to Km-value is 0.00017); Hathewaya histolytica [Hu 2002]
- (7-hydroxycoumarin-4-propanoyl)-Ala-Ala-Gly-Met-Ala-beta-Ala + H2O -> (7-hydroxycoumarin-4-propanoyl)-Ala-Ala + Gly-Met-Ala-beta-Ala (ratio of turnover number to Km-value is 0.00027); Hathewaya histolytica [Hu 2002]
- (7-hydroxycoumarin-4-propanoyl)-Ala-Ala-Gly-Phe-Ala-beta-Ala + H2O -> (7-hydroxycoumarin-4-propanoyl)-Ala-Ala + Gly-Phe-Ala-beta-Ala (ratio of turnover number to Km-value is 0.00056); Hathewaya histolytica [Hu 2002]
- (7-hydroxycoumarin-4-propanoyl)-Ala-Ala-Gly-Pro-Ala-beta-Ala + H2O -> (7-hydroxycoumarin-4-propanoyl)-Ala-Ala + Gly-Pro-Ala-beta-Ala (ratio of turnover number to Km-value is 0.008); Hathewaya histolytica [Hu 2002]
- (7-hydroxycoumarin-4-propanoyl)-Ala-Ala-Gly-Ser-Ala-beta-Ala + H2O -> (7-hydroxycoumarin-4-propanoyl)-Ala-Ala + Gly-Ser-Ala-beta-Ala (ratio of turnover number to Km-value is 0.00098); Hathewaya histolytica [Hu 2002]
- (7-hydroxycoumarin-4-propanoyl)-Ala-Ala-Gly-Thr-Ala-beta-Ala + H2O -> (7-hydroxycoumarin-4-propanoyl)-Ala-Ala + Gly-Thr-Ala-beta-Ala (ratio of turnover number to Km-value is 0.00082); Hathewaya histolytica [Hu 2002]
- (7-hydroxycoumarin-4-propanoyl)-Ala-Ala-Gly-Trp-Ala-beta-Ala + H2O -> (7-hydroxycoumarin-4-propanoyl)-Ala-Ala + Gly-Trp-Ala-beta-Ala (ratio of turnover number to Km-value is 0.00037); Hathewaya histolytica [Hu 2002]
- (7-hydroxycoumarin-4-propanoyl)-Ala-Ala-Gly-Tyr-Ala-beta-Ala + H2O -> (7-hydroxycoumarin-4-propanoyl)-Ala-Ala + Gly-Tyr-Ala-beta-Ala (ratio of turnover number to Km-value is 0.00038); Hathewaya histolytica [Hu 2002]

References:
[Appel 1974] Appel, W. Kollagenasen (1974), Methods Enzym. Anal. , 3rd Ed. (Bergmeyer, H. U. , ed. ), 1, 1098-1104.
[Peterkofsky 1982] Peterkofsky, B. Bacterial collagenases (1982), Methods Enzymol., 82, 453-471.
[Kono 1968] Kono, T. Purification and partial characterization of collagenolytic enzymes from Clostridium histolyticum (1968), Biochemistry, 7, 1106-1114.
[Bicsak 1985] Bicsak, T.A.; Harper, E. Purification of nonspecific protease-free collagenase from Clostridium histolyticum (1985), Anal. Biochem., 145, 286-291.
[Mandl 1964] Mandl, I.; Keller, S.; Manahan, J. Multiplicity of Clostridium histolyticum collagenases (1964), Biochemistry, 3, 1737-1741.
[Sugasawara 1984] Sugasawara, R.; Harper, E. Purification and characterization of three forms of collagenase from Clostridium histolyticum (1984), Biochemistry, 23, 5175-5181.
[Soru 1972] Soru, E.; Zaharia, O. Clostridium histolyticum collagenase. II. Partial characterization (1972), Enzymologia, 43, 45-55.
[Soru 1970] Soru, E.; Zaharia, O.; Szabados, J.; Rudescu, K.; Bittner, J.; Ficiu, S.; Enzymologia 39, 33-48 (1970) Purification by molecular sieve chromatography on polyacrylamide Bio Gel P-300 of Clostridium histolyticum collagenase
[Bond 1984a] Bond, M.D.; van Wart, H.E. Characterization of the individual collagenases from Clostridium histolyticum (1984), Biochemistry, 23, 3085-3091.
[Bond 1984b] Bond, M.D.; van Wart, H.E. Purification and separation of individual collagenases of Clostridium histolyticum using red dye ligand chromatography (1984), Biochemistry, 23, 3077-3085.
[Emoed 1981] Emoed, I.; Tong, N.T.; Keil, B. Chemical characterization of the homogeneous collagenase from Clostridium histolyticum (1981), Biochim. Biophys. Acta, 659, 283-291.
[Lwebuga-Mukasa 1976] Lwebuga-Mukasa, J.S.; Harper, E.; Taylor, P. Collagenase enzymes from Clostridium: characterization of individual enzymes (1976), Biochemistry, 15, 4736-4741.
[Hanada 1973] Hanada, K.; Mizutani, T.; Yamagishi, M.; Tsuji, H.; Misaki, T.; Sawada, J. The isolation of collagenase and its enzymological and physico-chemical proterties (1973), Agric. Biol. Chem., 37, 1771-1781.
[Gibbons 1961] Gibbons, R.J.; MacDonald, J.B. Degradation of collagenous substrates by Bacteroides melaninogenicus (1961), J. Bacteriol., 81, 614-621.
[Merkel 1978] Merkel, J.R.; Dreisbach, J.H. Purification and characterization of a marine bacterial collagenase (1978), Biochemistry, 17, 2857-2863.
[Chakraborty 1986] Chakraborty, R.; Chandra, A.L. Purification and characterization of a streptomycete collagenase (1986), J. Appl. Bacteriol., 61, 331-337.
[Endo 1987] Endo, A.; Murakawa, S.; Shimizu, H.; Shiraishi, Y. Purification and properties of collagenase from a Streptomyces species (1987), J. Biochem., 102, 163-170.
[Hare 1983] Hare, P.; Scott-Burden, T.; Woods, D.R. Characterization of extracellular alkaline proteases and collagenase induction in Vibrio alginolyticus (1983), J. Gen. Microbiol., 129, 1141-1147.
[Yu 1999] Yu, M.S.; Lee, C.Y. Expression and characterization of the prtV gene encoding a collagenase from Vibrio parahaemolyticus in Escherichia coli (1999), Microbiology, 145, 143-150.
[Matsushita 1998] Matsushita, O.; Jung, C.M.; Minami, J.; Katayama, S.; Nishi, N.; Okabe, A. A study of the collagen-binding domain of a 116-kDa Clostridium histolyticum collagenase (1998), J. Biol. Chem., 273, 3643-3648.
[Makinen 1987] Makinen, K.K.; Makinen, P.L. Purification and properties of an extracellular collagenolytic protease produced by the human oral bacterium Bacillus cereus (strain Soc 67) (1987), J. Biol. Chem., 262, 12488-12495.
[Jung 1996] Jung, C.M.; Matsushita, O.; Katayama, S.; Minami, J.; Ohhira, I.; Okabe, A. Expression of the colH gene encoding Clostridium histolyticum collagenase in Bacillus subtilis and its application to enzyme purification (1996), Microbiol. Immunol., 40, 923-929.
[Vos-Scheperkeuter 1994] Vos-Scheperkeuter, G.H.; Vonk, M.W.A.; Wolters, G.H.J.; van Schilfgaarde, R. Collagen degradation by three Clostridium histolyticum collagenase fractions with different substrate specificities (1994), Transplant. Proc., 26, 641-642.
[Sasagawa 1993] Sasagawa, Y.; Kamio, Y.; Matsubara, Y.; Matsubara, Y.; Suzuki, K.; Kojima, H.; Izaki, K. Purification and properties of collagenase from Cytophaga sp. L43-1 strain (1993), Biosci. Biotechnol. Biochem., 57, 1894-1898.
[Dive 1992] Dive, V.; Yiotakis, A.; Roumestand, C.; Gilquin, B.; Labadie, J.; Toma, F. Peptide inhibitors of E. collagenolyticum bacterial collagenase--effect of N-methylation. Consequences on biological activity and conformational properties (1992), Int. J. Pept. Protein Res., 39, 506-515.
[Tong 1986] Tong, N.T.; Tsugita, A.; Keil-Dlouha, V. Purification and characterization of two high-molecular-mass forms of Achromobacter collagenase (1986), Biochim. Biophys. Acta, 874, 296-304.
[Van Wart 1985] Van Wart, H.E.; Steinbrink, D.R. Complementary substrate specificities of class I and class II collagenases from Clostridium histolyticum (1985), Biochemistry, 24, 6520-6526.
[Lawson 1992] Lawson, D.A.; Meyer, T.F. Biochemical characterization of Porphyromonas (Bacteroides) gingivalis collagenase (1992), Infect. Immun., 60, 1524-1529.
[French 1992] French, M.F.; Bhown, A.; van Wart, H.E. Identification of Clostridium histolyticum collagenase hyperreactive sites in type I, II, and III collagens: lack of correlation with local triple helical stability (1992), J. Protein Chem., 11, 83-97.
[Emöd 1977] Emöd, I.; Keil, B. Five Sepharose-bound ligands for the chromatographic purification of Clostridium collagenase and clostripain (1977), FEBS Lett., 77, 51-56.
[Ilies 2003] Ilies, M.; Banciu, M.D.; Scozzafava, A.; Ilies, M.A.; Caproiu, M.T.; Supuran, C.T. Protease inhibitors: synthesis of bacterial collagenase and matrix metalloproteinase inhibitors incorporating arylsulfonylureido and 5-dibenzo-suberenyl/suberyl moieties (2003), Bioorg. Med. Chem., 11, 2227-2239.
[Scozzafava 2000] Scozzafava, A.; Supuran, C.T. Protease inhibitors. Part 8. Synthesis of potent Clostridium histolyticum collagenase inhibitors incorporating sulfonylated L-alanine hydroxamate moieties (2000), Bioorg. Med. Chem., 8, 637-645.
[Wilson 2003] Wilson, J.J.; Matsushita, O.; Okabe, A.; Sakon, J. A bacterial collagen-binding domain with novel calcium-binding motif controls domain orientation (2003), EMBO J., 22, 1743-1752.
[Supuran 2000a] Supuran, C.T.; Scozzafava, A. Protease inhibitors. Part 7 Inhibition of Clostridium histolyticum collagenase with sulfonylated derivatives of l-valine hydroxamate (2000), Eur. J. Pharm. Sci., 10, 67-76.
[Matsushita 2001] Matsushita, O.; Koide, T.; Kobayashi, R.; Nagata, K.; Okabe, A. Substrate recognition by the collagen-binding domain of Clostridium histolyticum class I collagenase (2001), J. Biol. Chem., 276, 8761-8770.
[Hu 2002] Hu, Y.; Webb, E.; Singh, J.; Morgan, B.A.; Gainor, J.A.; Gordon, T.D.; Siahaan, T.J. Rapid determination of substrate specificity of Clostridium histolyticum beta-collagenase using an immobilized peptide library (2002), J. Biol. Chem., 277, 8366-8371.
[Supuran 2000b] Supuran, C.T.; Briganti, F.; Mincione, G.; Scozzafava, A. Protease inhibitors: synthesis of L-alanine hydroxamate sulfonylated derivatives as inhibitors of Clostridium histolyticum collagenase (2000), J. Enzyme Inhib., 15, 111-128.
[Rennert 2002] Rennert, B.; Melzig, M.F. Free fatty acids inhibit the activity of Clostridium histolyticum collagenase and human neutrophil elastase (2002), Planta Med., 68, 767-769.
[Diener 1973] Diener, B.; Carrick, L.Jr.; Berk, R.S. In vivo studies with collagenase from Pseudomonas aeruginosa (1973), Infect. Immun., 7, 212-217.
[Kang 2005] Kang, S.; Jang, Y.; Choi, Y.; Kong, J. Purification and properties of a collagenolytic protease produced by marine bacterium Vibrio vulnificus CYK279H (2005), Biotechnol. Bioprocess Eng., 10, 593-598.
[Eckhard 2008] Eckhard, U.; Nuess, D.; Ducka, P.; Schoenauer, E.; Brandstetter, H. Crystallization and preliminary X-ray characterization of the catalytic domain of collagenase G from Clostridium histolyticum (2008), Acta Crystallogr. Sect. F, 64, 419-421.
[Jamloki 2006] Jamloki, A.; Karthikeyan, C.; Hari Narayana Moorthy, N.S.; Trivedi, P. QSAR analysis of some 5-amino-2-mercapto-1,3,4-thiadiazole based inhibitors of matrix metalloproteinases and bacterial collagenase (2006), Bioorg. Med. Chem. Lett., 16, 3847-3854.
[Dokumcu 2008] Dokumcu, Z.; Ergun, O.; Celik, H.A.; Aydemir, S.; Sezak, M.; Ozok, G.; Celik, A. Clostridial collagenase aggravates the systemic inflammatory response in rats with partial-thickness burns (2008), Burns, 34, 935-941.
[Foti 2007] Foti, C.; Conserva, A.; Casulli, C.; Scrimieri, V.; Pepe, M.L.; Quaranta, D. Contact dermatitis with clostridiopeptidase A contained in Noruxol ointment (2007), Contact Derm., 56, 361-362.
[Itoi 2006] Itoi, Y.; Horinaka, M.; Tsujimoto, Y.; Matsui, H.; Watanabe, K. Characteristic features in the structure and collagen-binding ability of a thermophilic collagenolytic protease from the thermophile Geobacillus collagenovorans MO-1 (2006), J. Bacteriol., 188, 6572-6579.
[Toledano 2007] Toledano, M.; Osorio, R.; Osorio, E.; Aguilera, F.S.; Yamauti, M.; Pashley, D.H.; Tay, F. Effect of bacterial collagenase on resin-dentin bonds degradation (2007), J. Mater. Sci. Mater. Med., 18, 2355-2361.
[Metzmacher 2007] Metzmacher, I.; Ruth, P.; Abel, M.; Friess, W. In vitro binding of matrix metalloproteinase-2 (MMP-2), MMP-9, and bacterial collagenase on collagenous wound dressings (2007), Wound Repair Regen., 15, 549-555.
[Eckhard 2009] Eckhard, U.; Schoenauer, E.; Ducka, P.; Briza, P.; Nuess, D.; Brandstetter, H. Biochemical characterization of the catalytic domains of three different clostridial collagenases (2009), Biol. Chem., 390, 11-18.
[Spiriti 2010] Spiriti, J.; van der Vaart, A. Mechanism of the calcium-induced trans-cis isomerization of a non-prolyl peptide bond in Clostridium histolyticum collagenase (2010), Biochemistry, 49, 5314-5320.
[Shi 2010] Shi, L.; Ermis, R.; Garcia, A.; Telgenhoff, D.; Aust, D. Degradation of human collagen isoforms by Clostridium collagenase and the effects of degradation products on cell migration (2010), Int. Wound J., 7, 87-95.
[Camp 2011] Camp, R.J.; Liles, M.; Beale, J.; Saeidi, N.; Flynn, B.P.; Moore, E.; Murthy, S.K.; Ruberti, J.W. Molecular mechanochemistry: low force switch slows enzymatic cleavage of human type I collagen monomer (2011), J. Am. Chem. Soc., 133, 4073-4078.
[Krishnamoorthy 2011] Krishnamoorthy, G.; Sehgal, P.K.; Mandal, A.B.; Sadulla, S. Studies on collagen-tannic acid-collagenase ternary system: Inhibition of collagenase against collagenolytic degradation of extracellular matrix component of collagen (2011), J. Enzyme Inhib. Med. Chem., 27, 451-457.
[Eckhard 2011] Eckhard, U.; Schoenauer, E.; Nuess, D.; Brandstetter, H. Structure of collagenase G reveals a chew-and-digest mechanism of bacterial collagenolysis (2011), Nat. Struct. Mol. Biol., 18, 1109-1114.
[Breite 2011] Breite, A.G.; McCarthy, R.C.; Dwulet, F.E. Characterization and functional assessment of Clostridium histolyticum class I (C1) collagenases and the synergistic degradation of native collagen in enzyme mixtures containing class II (C2) collagenase (2011), Transplant. Proc., 43, 3171-3175.
[Bauer 2015] Bauer, R.; Janowska, K.; Taylor, K.; Jordan, B.; Gann, S.; Janowski, T.; Latimer, E.C.; Matsushita, O.; Sakon, J. Structures of three polycystic kidney disease-like domains from Clostridium histolyticum collagenases ColG and ColH (2015), Acta Crystallogr. Sect. D, 71, 565-577.
[Ohbayashi 2012] Ohbayashi, N.; Yamagata, N.; Goto, M.; Watanabe, K.; Yamagata, Y.; Murayama, K. Enhancement of the structural stability of full-length clostridial collagenase by calcium ions (2012), Appl. Environ. Microbiol., 78, 5839-5844.
[Rathore 2013] Rathore, S.; Gangwal, M.; Paliwal, D. Role of molecular redundancy in modeling of clostridium histolyticum collagenase inhibitory activity of sulfonyl-1-amine hydroxamates (2013), Int. J. Chem. Sci., 11, 911-924.
[Bauer 2013] Bauer, R.; Wilson, J.J.; Philominathan, S.T.; Davis, D.; Matsushita, O.; Sakon, J. Structural comparison of ColH and ColG collagen-binding domains from Clostridium histolyticum (2013), J. Bacteriol., 195, 318-327.
[Eckhard 2013] Eckhard, U.; Schoenauer, E.; Brandstetter, H. Structural basis for activity regulation and substrate preference of clostridial collagenases G, H, and T (2013), J. Biol. Chem., 288, 20184-20194.
[Uchida 2017] Uchida, K.; Matsushita, O.; Nishi, N.; Inoue, G.; Horikawa, K.; Takaso, M. Enhancement of periosteal bone formation by basic fibroblast-derived growth factor containing polycystic kidney disease and collagen-binding domains from Clostridium histolyticum collagenase (2017), J. Tissue Eng. Regen. Med., 11, 1165-1172.
[Smeraglia 2016] Smeraglia, F.; Del Buono, A.; Maffulli, N. Collagenase Clostridium histolyticum in Dupuytrens contracture a systematic review (2016), Br. Med. Bull., 118, 149-158 .
[Duarte 2016] Duarte, A.; Correia, A.; Esteves, A. Bacterial collagenases - a review (2016), Crit. Rev. Microbiol., 42, 106-126 .
[Peng 2016] Peng, D.; Lin, J.; Huang, Q.; Zheng, W.; Liu, G.; Zheng, J.; Zhu, L.; Sun, M. A novel metalloproteinase virulence factor is involved in Bacillus thuringiensis pathogenesis in nematodes and insects (2016), Environ. Microbiol., 18, 846-862 .
[Rafael 2016] Rafael, S.; Diego, G.; Javier, C. Mechanism of action of collagenase clostridium histolyticum for clinical application (2016), Eur. J. Clin. Pharmacol., 18, 263-272 .
[Yi 2016] Yi, E.; Sato, S.; Takahashi, A.; Parameswaran, H.; Blute, T.A.; Bartolak-Suki, E.; Suki, B. Mechanical forces accelerate collagen digestion by bacterial collagenase in lung tissue strips (2016), Front. Physiol., 7, 287 .
[Sekiguchi 2016] Sekiguchi, H.; Uchida, K.; Inoue, G.; Matsushita, O.; Saito, W.; Aikawa, J.; Tanaka, K.; Fujimaki, H.; Miyagi, M.; Takaso, M. Acceleration of bone formation during fracture healing by poly(pro-hyp-gly)10 and basic fibroblast growth factor containing polycystic kidney disease and collagen-binding domains from Clostridium histolyticum collagenase (2016), J. Biomed. Mater. Res. A, 104, 1372-1378 .
[Uchida 2015] Uchida, K.; Matsushita, O.; Nishi, N.; Inoue, G.; Horikawa, K.; Takaso, M. Enhancement of periosteal bone formation by basic fibroblast-derived growth factor containing polycystic kidney disease and collagen-binding domains from Clostridium histolyticum collagenase (2015), J. Tissue Eng. Regen. Med., 11, 1165-1172 .
[Velmurugan 2015] Velmurugan, P.; Jonnalagadda, R.R.; Nair, B.U. Engineering D-amino acid containing collagen like peptide at the cleavage site of Clostridium histolyticum collagenase for its inhibition (2015), PLoS ONE, 10, e0124398 .
[Watanabe-Nakayama 2016] Watanabe-Nakayama, T.; Itami, M.; Kodera, N.; Ando, T.; Konno, H. High-speed atomic force microscopy reveals strongly polarized movement of clostridial collagenase along collagen fibrils (2016), Sci. Rep., 6, 28975 .